RHEA:78627: S-sulfanyl-L-cysteine + L-cysteine = S-disulfanyl-L-cysteine + L-alanine

Left side:
- S-sulfanyl-L-cysteine [3-disulfanyl-L-alanine zwitterion]: CHEBI:58591; formula C3H7NO2S2, charge 0; SMILES [NH3+][C@@H](CSS)C(=O)[O-]
- L-cysteine [L-cysteine zwitterion]: CHEBI:35235; formula C3H7NO2S, charge 0; SMILES [NH3+][C@@H](CS)C(=O)[O-]
Right side:
- S-disulfanyl-L-cysteine [3-trisulfanyl-L-alanine zwitterion]: CHEBI:229465; formula C3H7NO2S3, charge 0; SMILES [NH3+][C@@H](CSSS)C(=O)[O-]
- L-alanine [L-alanine zwitterion]: CHEBI:57972; formula C3H7NO2, charge 0; SMILES C[C@H]([NH3+])C(=O)[O-]
Reaction SMILES (left to right): [NH3+][C@@H](CSS)C(=O)[O-].[NH3+][C@@H](CS)C(=O)[O-]>>[NH3+][C@@H](CSSS)C(=O)[O-].C[C@H]([NH3+])C(=O)[O-]
Status: approved, chemically balanced.

Enzymes curated in Swiss-Prot (5 proteins, 5 organisms):
- Homo sapiens (Human): CARS2, Probable cysteine--tRNA ligase, mitochondrial (Q9HA77; physiological direction left-to-right; experimental; PMID:29079736)
- Bos taurus (Bovine): CARS2, Cysteine--tRNA ligase, mitochondrial (Q2KIF8; physiological direction left-to-right; by similarity)
- Mus musculus (Mouse): Cars2, Probable cysteine--tRNA ligase, mitochondrial (Q8BYM8; physiological direction left-to-right; by similarity)
- Xenopus laevis (African clawed frog): cars2, Probable cysteine--tRNA ligase, mitochondrial (Q6PA41; physiological direction left-to-right; by similarity)
- Xenopus tropicalis (Western clawed frog) (Silurana tropicalis): cars2, Probable cysteine--tRNA ligase, mitochondrial (Q6DJ95; physiological direction left-to-right; by similarity)

Literature: PMID:29079736, PMID:29748969
